A glycan

[Properties]
Mass: 738.9
Composition: (2,6daraHex3Me)2 (LCym)3

This glycan is (2,6daraHex3Me)2 (LCym)3.
KEGG glycan G10377

[Cross-references]
CCSD
GlyTouCan: G81546SR
JCGGDB: JCGG-STR015318
